Relations of Homo sapiens GCC1 in Comparative Toxicogenomics Database, through Pathway Commons
This database curates links between chemicals and genes. Its gene-to-gene pairs are inferred by rule, often only because both genes are linked to the same chemical, so the cited papers may not show a direct effect.

GCC1 is affected by (-)-epigallocatechin 3-gallate [PMID 22079256]; CGP 52608 [PMID 28238834]; Copper [PMID 24690739]; N(alpha)-methyl-L-tryptophan [PMID 31054353]; Resveratrol [PMID 23557933]; Zinc deficiency [PMID 18593933]; aflatoxin B1 [PMID 27153756]; atrazine [PMID 22378314]; benzo[a]pyrene [PMID 27901495]; cannabinoid [PMID 17205118]; cisplatin [PMID 19561079, 27594783]; cocaine [PMID 17205118]; cyclosporin A [PMID 20106945]; cylindrospermopsin [PMID 24921660]; disodium selenite [PMID 24383545]; disulfiram [PMID 24690739]; doxorubicin [PMID 29803840]; entinostat [PMID 27188386]; iron dichloride [PMID 35984750]; ozone [PMID 35430440]; paracetamol [PMID 29067470]; perfluorononanoic acid [PMID 32588087]; phencyclidine [PMID 17205118]; potassium chromate [PMID 22079256]; sunitinib [PMID 31533062].
GCC1 is affected by tunicamycin [PMID 22378314, 29453283]; urethane [PMID 28818685]; valproic acid [PMID 25979313].
GCC1 is in a complex with RORA.